Regulon: Purine regulon
Species: Oenococcus oeni PSU-1
Database: RegPrecise 3
Biological process: Purine metabolism
Effector: Adenine; Guanine
Regulator family: RF00167
Regulog: Purine - Lactobacillaceae
Regulator type: RNA regulatory element
Size: 3 genes in 2 operons
Method: comparative genomics reconstruction; positions are relative to the first gene's start codon

Regulated operons:
Operon xpt-pbuX
  Element: AATTCAGAATGTTGA... at -136 (score 57.6)
  xpt (OEOE_0537): Xanthine phosphoribosyltransferase (EC 2.4.2.22)
  pbuX (OEOE_0536): Xanthine/uracil permease
Operon guaB
  Element: TAAGATAAATAGCAA... at -161 (score 45.1)
  guaB (OEOE_1127): Inosine-5'-monophosphate dehydrogenase (EC 1.1.1.205)
